Reaction: S-Adenosyl-L-methionine + Cycloartenol <-> S-Adenosyl-L-homocysteine + (24R)-24-Methylcycloarta-8,25-dien-3-beta-ol (SABIO-RK)